Guanosine Triphosphate
organism not stated, Comparative Toxicogenomics Database, MeSH D006160

Interactions in context:
- 2,4-diaminohypoxanthine inhibits the reaction [[GCH1 protein co-treated with Guanosine Triphosphate] results in increased chemical synthesis of sapropterin] (PMID 7756597)
- [GCH1 protein co-treated with Guanosine Triphosphate] results in increased chemical synthesis of sapropterin (PMID 7756597)
- Cholera Toxin promotes the reaction [GNAS protein modified form binds to Guanosine Triphosphate] (PMID 17136323)
- Copper Sulfate inhibits the reaction [Guanosine Triphosphate binds to GNAS protein] (PMID 15546818)
- Zinc Sulfate inhibits the reaction [Guanosine Triphosphate binds to GNAS protein] (PMID 15546818)
- [GUCY1A1 protein binds to GUCY1B1 protein] which results in increased metabolism of Guanosine Triphosphate (PMID 19895661)
- [[GUCY1A1 protein binds to GUCY1B1 protein] which results in increased metabolism of Guanosine Triphosphate] which results in increased chemical synthesis of Cyclic GMP (PMID 19895661)
- [GUCY1A2 protein binds to GUCY1B1 protein] which results in increased metabolism of Guanosine Triphosphate (PMID 19895661)
- [[GUCY1A2 protein binds to GUCY1B1 protein] which results in increased metabolism of Guanosine Triphosphate] which results in increased chemical synthesis of Cyclic GMP (PMID 19895661)
- NPR1 protein results in increased metabolism of Guanosine Triphosphate (PMID 19393286)
- [NPR1 protein results in increased metabolism of Guanosine Triphosphate] which results in increased chemical synthesis of Cyclic GMP (PMID 19393286)
- RAP1B protein binds to Guanosine Triphosphate (PMID 21693435)
